Ma2007_HumanMetabol_woEnergy (BioModels MODEL2021729243) (part 2 of 11)

Publication: PMID 17882155

- D-Hexose 6-phosphate: symbol C02965
- DNA 5-methylcytosine: symbol C02967
- Dihydrolipoylprotein: symbol C02972
- L-Aspartyl-tRNA(Asp): symbol C02984
- L-Fucose 1-phosphate: symbol C02985
- L-Glutaminyl-peptide: symbol C02986
- L-Glutamyl-tRNA(Glu): symbol C02987
- L-Histidyl-tRNA(His): symbol C02988
- L-Palmitoylcarnitine: symbol C02990
- L-Threonyl-tRNA(Thr): symbol C02992
- N-Acetylmuramoyl-Ala: symbol C02999
- Nalpha-Acetylpeptide: symbol C03011
- Naphthalene-1,2-diol: symbol C03012
- Nucleoside phosphate: symbol C03013
- Protein asparagine: symbol C03021
- Protein L-citrulline: symbol C03022
- Protein L-methionine: symbol C03023
- Reduced flavoprotein: symbol C03024
- Thiamin triphosphate: symbol C03028
- beta-D-Glucuronoside: symbol C03033
- gamma-Linolenoyl-CoA: symbol C03035
- 3-Methylcrotonyl-CoA: symbol C03069
- 4-Guanidinobutanamide: symbol C03078
- 5-Acetamidopentanoate: symbol C03087
- 5-Phosphoribosylamine: symbol C03090
- Glycerophosphodiester: symbol C03120
- L-Cysteinyl-tRNA(Cys): symbol C03125
- L-Isoleucyl-tRNA(Ile): symbol C03127
- Long-chain acid anion: symbol C03129
- N-Ribosylnicotinamide: symbol C03150
- Oxidized flavoprotein: symbol C03161
- (5-L-Glutamyl)-peptide: symbol C03193
- 11-Deoxycorticosterone: symbol C03205
- 2-trans-Dodecenoyl-CoA: symbol C03221
- 3-Hydroxy-L-kynurenine: symbol C03227
- 3-Methylglutaconyl-CoA: symbol C03231
- 3-Phosphonooxypyruvate: symbol C03232
- 6-Amino-2-oxohexanoate: symbol C03239
- ADP-D-ribosyl-acceptor: symbol C03245
- ADPribose 2'-phosphate: symbol C03246
- Coproporphyrinogen III: symbol C03263
- Globoside: symbol C03272
- L-3-Amino-isobutanoate: symbol C03284
- L-Glutamyl 5-phosphate: symbol C03287
- N-Formylmethionyl-tRNA: symbol C03294
- Protein L-isoaspartate: symbol C03306
- L-2,3-Dihydrodipicolinate: symbol C03340
- 2-Amino-4-oxopentanoic acid: symbol C03341
- 2-Methylacetoacetyl-CoA: symbol C03344
- 2-Methylbut-2-enoyl-CoA: symbol C03345
- 4-Nitrophenyl phosphate: symbol C03360
- 5-L-Glutamyl amino acid: symbol C03363
- Acylglycerone phosphate: symbol C03372
- Aminoimidazole ribotide: symbol C03373
- Bilirubin-glucuronoside: symbol C03374
- DNA 6-methylaminopurine: symbol C03391
- L-Asparaginyl-tRNA(Asn): symbol C03402
- Lactosylceramide sulfate: symbol C03405
- N-(L-Arginino)succinate: symbol C03406
- N-Glycoloyl-neuraminate: symbol C03410
- N1,N12-Diacetylspermine: symbol C03413
- N2-Succinyl-L-ornithine: symbol C03415
- Nucleoside 2'-phosphate: symbol C03418
- O-beta-D-Xylosylprotein: symbol C03424
- Presqualene diphosphate: symbol C03428
- cis-4-Hydroxy-D-proline: symbol C03440
- (R)-S-Lactoylglutathione: symbol C03451
- 2-Methylprop-2-enoyl-CoA: symbol C03460
- 3'-Phosphopolynucleotide: symbol C03463
- 3-Methyl-2-oxopentanoate: symbol C03465
- 5'-Phosphopolynucleotide: symbol C03475
- 5-Formyltetrahydrofolate: symbol C03479
- D-4'-Phosphopantothenate: symbol C03492
- D-Erythritol 4-phosphate: symbol C03494
- L-2-Amino-3-oxobutanoic acid: symbol C03508
- L-Phenylalanyl-tRNA(Phe): symbol C03511
- L-Tryptophanyl-tRNA(Trp): symbol C03512
- N-Acetyl-D-glucosaminide: symbol C03518
- N-Substituted amino acid: symbol C03523
- Peptidyl-L-lysyl-peptide: symbol C03530
- Peptidyl-allysyl-peptide: symbol C03531
- Tetrahydrofolyl-[Glu](n): symbol C03541
- Thiopurine S-methylether: symbol C03542
- myo-Inositol 4-phosphate: symbol C03546
- (2-Aminoethyl)phosphonate: symbol C03557
- (R)-3-Hydroxybutanoyl-CoA: symbol C03561
- 1-Pyrroline-2-carboxylate: symbol C03564
- 20-Hydroxy-leukotriene E4: symbol C03577
- 7alpha-Hydroxycholesterol: symbol C03594
- NG,NG-Dimethyl-L-arginine: symbol C03626
- Peptidylproline (omega=0): symbol C03633
- Protein N-ubiquityllysine: symbol C03635
- Protein N5-alkylglutamine: symbol C03636
- RNA 3'-terminal-phosphate: symbol C03638
- Taurolithocholate sulfate: symbol C03642
- 4-Imidazolone-5-propanoate: symbol C03680
- 5alpha-Pregnane-3,20-dione: symbol C03681
- 6-Pyruvoyltetrahydropterin: symbol C03684
- CMP-N-glycoloylneuraminate: symbol C03691
- 1,2-Diacyl-3-beta-D-galactosyl-sn-glycerol: symbol C03692
- D-Mannose 1,6-bisphosphate: symbol C03693
- Glycosyl-N-acylsphingosine: symbol C03701
- Histone N6-methyl-L-lysine: symbol C03702
- Lysosomal-enzyme D-mannose: symbol C03706
- N-Acyl-O-acetylneuraminate: symbol C03708
- O-Alkylglycerone phosphate: symbol C03715
- Peptidyl(2-hydroxyglycine): symbol C03718
- Protein tyrosine-O-sulfate: symbol C03721
- Pyridine-2,3-dicarboxylate: symbol C03722
- alpha-D-Hexose 6-phosphate: symbol C03735
- alpha-D-Ribose 5-phosphate: symbol C03736
- (5-L-Glutamyl)-L-amino acid: symbol C03740
- 16alpha-Hydroxyprogesterone: symbol C03748
- 4-(2-Aminoethyl)-1,2-benzenediol: symbol C03758
- 4-Hydroxyphenylacetaldehyde: symbol C03765
- 5-Guanidino-2-oxopentanoate: symbol C03771
- 5beta-Androstane-3,17-dione: symbol C03772
- D-Tagatose 1,6-bisphosphate: symbol C03785
- N6,N6,N6-Trimethyl-L-lysine: symbol C03793
- N6-(1,2-Dicarboxyethyl)-AMP: symbol C03794
- Peptidylproline (omega=180): symbol C03798
- Protein S-methyl-L-cysteine: symbol C03800
- trans-2,3-Didehydroacyl-CoA: symbol C03815
- 1-Alkyl-2-acetyl-sn-glycerol: symbol C03820
- 2-(2-Hydroxyacyl)sphingosine: symbol C03823
- 2-Aminomuconate semialdehyde: symbol C03824
- 3beta-Hydroxy-delta5-steroid: symbol C03836
- 5'-Phosphoribosylglycinamide: symbol C03838
- 5alpha-Cholest-8-en-3beta-ol: symbol C03845
- Dolichyl phosphate D-mannose: symbol C03862
- Myosin light chain phosphate: symbol C03875
- N-Acetyl-beta-D-glucosamine: symbol C03878
- N-Substituted aminoacyl-tRNA: symbol C03880
- N-Tetradecanoylglycylpeptide: symbol C03881
- Phosphatidylglycerophosphate: symbol C03892
- Protein L-methionine S-oxide: symbol C03895
- (S)-1-Pyrroline-5-carboxylate: symbol C03912
- 17beta-Hydroxyandrostan-3-one: symbol C03917
- Acetyl-[acyl-carrier protein]: symbol C03939
- (2R,4S)-2,4-Diaminopentanoate: symbol C03943
- Peptide 3-hydroxy-L-aspartate: symbol C03957
- Thyrotropin releasing hormone: symbol C03958
- 1-Alkyl-sn-glycero-3-phosphate: symbol C03968
- 2-Acyl-sn-glycerol 3-phosphate: symbol C03974
- 3alpha-Hydroxy-5beta-cholanate: symbol C03990
- 1D-myo-Inositol 3-phosphate: symbol C04006
- Glycoprotein phospho-D-mannose: symbol C04010
- 20alpha-Hydroxy-4-pregnen-3-one: symbol C04042
- 3,4-Dihydroxyphenylacetaldehyde: symbol C04043
- 3-Hydroxy-2-methylpropanoyl-CoA: symbol C04047
- 5-Amino-4-imidazolecarboxyamide: symbol C04051
- D-myo-Inositol 3,4-bisphosphate: symbol C04063
- Heparin-glucosamine 3-O-sulfate: symbol C04072
- Heparosan-N-sulfate L-iduronate: symbol C04073
- L-2-Aminoadipate 6-semialdehyde: symbol C04076
- N-((R)-Pantothenoyl)-L-cysteine: symbol C04079
- Ubiquitin C-terminal thiolester: symbol C04090
- delta1-Piperideine-2-carboxylate: symbol C04092
- Phospho-beta-adrenergic receptor: symbol C04141
- tRNA containing N2-methylguanine: symbol C04158
- tRNA containing N7-methylguanine: symbol C04160
- 5,6-Dihydroxyindole-2-carboxylate: symbol C04185
- S-Methyl-5-thio-D-ribose 1-phosphate: symbol C04188
- Heparosan-N-sulfate D-glucuronate: symbol C04196
- 3',5'-Cyclic nucleotide: symbol C04212
- 1-Acyl-sn-glycero-3-phosphocholine: symbol C04230
- 2-Acyl-sn-glycero-3-phosphocholine: symbol C04233
- 6-Lactoyl-5,6,7,8-tetrahydropterin: symbol C04244
- But-2-enoyl-[acyl-carrier protein]: symbol C04246
- D-Glucosaminylphosphatidylinositol: symbol C04248
- DNA containing 6-O-methylguanine: symbol C04250
- Electron-transferring flavoprotein: symbol C04253
- N-Acetyl-D-glucosamine 1-phosphate: symbol C04256
- N-Acetyl-D-mannosamine 6-phosphate: symbol C04257
- L-1-Pyrroline-3-hydroxy-5-carboxylate: symbol C04281
- 1-Pyrroline-4-hydroxy-2-carboxylate: symbol C04282
- Androst-5-ene-3beta,17beta-diol: symbol C04295
- Phosphatidyl-N-dimethylethanolamine: symbol C04308
- Protein L-isoaspartate methyl ester: symbol C04311
- RNA terminal-2',3'-cyclic-phosphate: symbol C04312
- 1-Organyl-2-lyso-sn-glycero-3-phosphocholine: symbol C04317
- (R)-4'-Phosphopantothenoyl-L-cysteine: symbol C04352
- 2-Hexadecenoyl-[acyl-carrier protein]: symbol C04364
- 3alpha-Hydroxy-5beta-androstan-17-one: symbol C04373
- 5'-Phosphoribosyl-N-formylglycinamide: symbol C04376
- Heparan sulfate alpha-D-glucosaminide: symbol C04384
- P1,P4-Bis(5'-xanthosyl) tetraphosphate: symbol C04392
- (2S,3S)-3-Hydroxy-2-methylbutanoyl-CoA: symbol C04405
- 2-Amino-3-carboxymuconate semialdehyde: symbol C04409
- Carboxybiotin-carboxyl-carrier protein: symbol C04419
- S-(2-Methylpropanoyl)-dihydrolipoamide: symbol C04424
- tRNA containing 6-isopentenyladenosine: symbol C04432
- 1-Acyl-sn-glycero-3-phosphoethanolamine: symbol C04438
- 2-(3-Carboxy-3-aminopropyl)-L-histidine: symbol C04441
- 4alpha-Methyl-5alpha-cholest-7-en-3-one: symbol C04453
- 1D-myo-Inositol 1,3,4,6-tetrakisphosphate: symbol C04477
- 3alpha,12alpha-Dihydroxy-5beta-cholanate: symbol C04483
- Guanosine 3'-diphosphate 5'-triphosphate: symbol C04494
- N-Acetyl-D-glucosaminyldiphosphodolichol: symbol C04500
- Protein C-terminal S-farnesyl-L-cysteine: symbol C04506
- trans,trans-2,3,4,5-Tetradehydroacyl-CoA: symbol C04512
- 17alpha,20alpha-Dihydroxypregn-4-en-3-one: symbol C04518
- 1D-myo-Inositol 3,4,5,6-tetrakisphosphate: symbol C04520
- 4,4-Dimethyl-5alpha-cholest-7-en-3beta-ol: symbol C04530
- N,N'-Diacetylchitobiosyldiphosphodolichol: symbol C04537
- N4-(Acetyl-beta-D-glucosaminyl)asparagine: symbol C04540
- 1-Phosphatidyl-1D-myo-inositol 3-phosphate: symbol C04549
- 3alpha,7alpha-Dihydroxy-5beta-cholestanate: symbol C04554
- 3beta-Hydroxyandrost-5-en-17-one 3-sulfate: symbol C04555
- Reduced electron-transferring flavoprotein: symbol C04570
- Retinol-(cellular-retinol-binding-protein): symbol C04571
- (4R,5S)-4,5,6-Trihydroxy-2,3-dioxohexanoate: symbol C04575
- 1-Alkyl-2-acetyl-sn-glycero-3-phosphocholine: symbol C04598
- (3R)-3-Hydroxybutanoyl-[acyl-carrier protein]: symbol C04618
- (3R)-3-Hydroxydecanoyl-[acyl-carrier protein]: symbol C04619
- (3R)-3-Hydroxyoctanoyl-[acyl-carrier protein]: symbol C04620
- (3R)-3-Hydroxypalmitoyl-[acyl-carrier protein]: symbol C04633
- 1-Phosphatidyl-D-myo-inositol 4,5-bisphosphate: symbol C04637
- 2-(Formamido)-N1-(5'-phosphoribosyl)acetamidine: symbol C04640
- 3alpha,7alpha-Dihydroxy-5beta-cholestanoyl-CoA: symbol C04644
- (13E)-11alpha-Hydroxy-9,15-dioxoprost-13-enoate: symbol C04654
- (5Z)-(15S)-11alpha-Hydroxy-9,15-dioxoprostanoate: symbol C04671
- 3-Hydroxy-3-(4-methylpent-3-en-1-yl)glutaryl-CoA: symbol C04675
- 1-(5'-Phosphoribosyl)-5-amino-4-imidazolecarboxamide: symbol C04677
- Prostaglandin A1: symbol C04685
- Prostaglandin C1: symbol C04686
- (3R)-3-Hydroxytetradecanoyl-[acyl-carrier protein]: symbol C04688
- 1-(beta-D-Galactosyl)-2-(2-hydroxyacyl)sphingosine: symbol C04708
- 13(S)-HPODE: symbol C04717
- 3alpha,7alpha,12alpha-Trihydroxy-5beta-cholestanoate: symbol C04722
- tRNA containing 5-methylaminomethyl-2-thiouridylate: symbol C04728
- GM3: symbol C04730
- 1-(5'-Phosphoribosyl)-5-formamido-4-imidazolecarboxamide: symbol C04734
- Trihexosylceramide: symbol C04737
- Alprostadil: symbol C04741
- 15(S)-HETE: symbol C04742
- beta-D-Galactosyl-1,3-N-acetyl-alpha-D-galactosaminyl-R: symbol C04750
- 1-(5-Phospho-D-ribosyl)-5-amino-4-imidazolecarboxylate: symbol C04751
- 3alpha,7alpha,12alpha-Trihydroxy-5beta-cholestanoyl-CoA: symbol C04760
- Lysosomal-enzyme N-acetyl-D-glucosaminyl-phospho-D-mannose: symbol C04789
- [3-Methylcrotonoyl-CoA:carbon-dioxide ligase (ADP-forming)]: symbol C04801
- 5(S)-HETE: symbol C04805
- 4beta-Hydroxymethyl-4alpha-methyl-5alpha-cholest-7-en-3beta-ol: symbol C04814
- 1-(5'-Phosphoribosyl)-5-amino-4-(N-succinocarboxamide)-imidazole: symbol C04823
- 3-beta-D-Galactosyl-4-beta-D-galactosyl-O-beta-D-xylosylprotein: symbol C04825
- Apo-[3-methylcrotonoyl-CoA:carbon-dioxide ligase (ADP-forming)]: symbol C04827
- m7G(5')pppm6Am (mRNA containing an N6,2'-O-dimethyladenosine cap): symbol C04833
- 3beta-Hydroxy-4beta-methyl-5alpha-cholest-7-ene-4alpha-carboxylate: symbol C04840
- (5Z,9E,14Z)-(8xi,11xi,12S)-8,11,12-Trihydroxyicosa-5,9,14-trienoate: symbol C04843
- N-Acetyl-D-glucosaminyl-1,3-beta-D-galactosyl-1,4-D-: symbol C04845
- (5Z,9E,14Z)-(8xi,11R,12S)-11,12-Epoxy-8-hydroxyicosa-5,9,14-trienoic: symbol C04849
- 20-OH-Leukotriene B4: symbol C04853
- 2-Amino-4-hydroxy-6-(D-erythro-1,2,3-trihydroxypropyl)-7,8-: symbol C04874
- N-Acetyl-D-galactosaminyl-(N-acetylneuraminyl)-D-galactosyl-D-: symbol C04884
- alpha-N-Acetylneuraminyl-2,3-beta-D-galactosyl-1,3-N-acetyl-D-: symbol C04885
- 2-Amino-4-hydroxy-6-(erythro-1,2,3-trihydroxypropyl)dihydropteridine: symbol C04895
- alpha-N-Acetylneuraminyl-2,3-beta-D-galactosyl-1,3-N-acetyl-alpha-D-: symbol C04901
- beta-D-Galactosyl-1,3-(N-acetyl-beta-D-glucosaminyl-1,6)-N-acetyl-D-: symbol C04902
- 3-beta-D-Glucuronosyl-3-beta-D-galactosyl-4-beta-D-galactosyl-O-: symbol C04903
- 1,3-beta-D-Galactosyl-N-acetyl-D-glucosaminyl-1,3-beta-D-galactosyl-: symbol C04910
- D-Galactosyl-N-acetyl-D-galactosaminyl-(N-acetylneuraminyl)-D-: symbol C04911
- N-Acetyl-beta-D-glucosaminyl-1,6-(N-acetyl-beta-D-glucosaminyl-1,3)-: symbol C04917
- beta-D-Galactosyl-1,4-N-acetyl-beta-D-glucosaminyl-1,3-beta-D-: symbol C04922
- N-Acetyl-D-galactosaminyl-N-Acetyl-D-galactosaminyl-1,3-D-: symbol C04925
- alpha-N-Acetylneuraminyl-2,3-beta-D-galactose-1,3-(alpha-N-: symbol C04926
- N-Acetylneuraminyl-D-galactosyl-N-acetyl-D-galactosaminyl-(N-: symbol C04927
- 2,3,2',3'-Tetrakis(3-hydroxytetradecanoyl)-D-glucosaminyl-1,6-beta-: symbol C04932
- alpha-N-Acetylneuraminyl-2,3-beta-D-galactosyl-1,4-N-acetyl-beta-D-: symbol C04936
- N-Acetyl-D-glucosaminyl-1,3-beta-D-galactosyl-1,4-N-acetyl-beta-D-: symbol C04938
- 3-Ureidoisobutyrate: symbol C05100
- 14-Demethyllanosterol: symbol C05108
- 24,25-Dihydrolanosterol: symbol C05109
- 4alpha-Methylcholesta-8-en-3beta-ol: symbol C05110
- Methostenol: symbol C05111
- 3-Hydroxybutanoyl-CoA: symbol C05116
- S-(2-Methylbutanoyl)-dihydrolipoamide: symbol C05118
- S-(3-Methylbutanoyl)-dihydrolipoamide: symbol C05119
- Taurocholate: symbol C05122
- 2-(alpha-Hydroxyethyl)thiamine diphosphate: symbol C05125
- N-Methylhistamine: symbol C05127
- Imidazole-4-acetaldehyde: symbol C05130
- 17alpha-Hydroxypregnenolone: symbol C05138
- 16alpha-Hydroxydehydroepiandrosterone: symbol C05139
- 16alpha-Hydroxyandrost-4-ene-3,17-dione: symbol C05140
- Estriol: symbol C05141
- 3-Aminoisobutanoate: symbol C05145
- Selenophosphate: symbol C05172
- (S)-N-Methylcoclaurine: symbol C05176
- 3-Hexaprenyl-4,5-dihydroxybenzoate: symbol C05200
- 3'-Hydroxy-N-methyl-(S)-coclaurine: symbol C05202
- Histone L-arginine: symbol C05206
- Dodecanoyl-[acyl-carrier protein]: symbol C05223
- UDP-sugar: symbol C05227
- (2S)-2-Methylacyl-CoA: symbol C05232
- Detyrosinated alpha-tubulin: symbol C05234
- (S)-3-Hydroxyhexadecanoyl-CoA: symbol C05258
- 3-Oxopalmitoyl-CoA: symbol C05259
- (S)-3-Hydroxytetradecanoyl-CoA: symbol C05260
- 3-Oxotetradecanoyl-CoA: symbol C05261
- (S)-3-Hydroxydodecanoyl-CoA: symbol C05262
- 3-Oxododecanoyl-CoA: symbol C05263
- (S)-Hydroxydecanoyl-CoA: symbol C05264
- 3-Oxodecanoyl-CoA: symbol C05265
- (S)-Hydroxyoctanoyl-CoA: symbol C05266
- 3-Oxooctanoyl-CoA: symbol C05267
- (S)-Hydroxyhexanoyl-CoA: symbol C05268
- 3-Oxohexanoyl-CoA: symbol C05269
- Hexanoyl-CoA: symbol C05270
- trans-Hex-2-enoyl-CoA: symbol C05271
- trans-Hexadec-2-enoyl-CoA: symbol C05272
- trans-Tetradec-2-enoyl-CoA: symbol C05273
- Decanoyl-CoA: symbol C05274
- trans-Dec-2-enoyl-CoA: symbol C05275
- trans-Oct-2-enoyl-CoA: symbol C05276
- trans,cis-Lauro-2,6-dienoyl-CoA: symbol C05279
- cis,cis-3,6-Dodecadienoyl-CoA: symbol C05280
- 11beta-Hydroxyandrost-4-ene-3,17-dione: symbol C05284
- Adrenosterone: symbol C05285
- 5beta-Dihydrotestosterone: symbol C05293
- 2-Hydroxyestrone: symbol C05298
- 2-Methoxyestrone: symbol C05299
- 16alpha-Hydroxyestrone: symbol C05300
- 2-Hydroxyestradiol-17beta: symbol C05301
- 2-Methoxyestradiol-17beta: symbol C05302
- Semiquinone: symbol C05309
- 3-Hexaprenyl-4-hydroxy-5-methoxybenzoate: symbol C05313
- Histone N-methyl-L-arginine: symbol C05320
- (2R)-2-Methylacyl-CoA: symbol C05329
- Phenethylamine: symbol C05332
- Selenomethionine: symbol C05335
- Selenomethionyl-tRNA(Met): symbol C05336
- Chenodeoxycholoyl-CoA: symbol C05337
- beta-D-Fructose 6-phosphate: symbol C05345
- 2-Hydroxy-3-(4-hydroxyphenyl)propenoate: symbol C05350
- 5(S)-HPETE: symbol C05356
- beta-D-Fructose 1,6-bisphosphate: symbol C05378
- Oxalosuccinate: symbol C05379
- 3-Carboxy-1-hydroxypropyl-ThPP: symbol C05381
- D-Sedoheptulose 7-phosphate: symbol C05382
- 3-Keto-beta-D-galactose: symbol C05394
- Lactose 6-phosphate: symbol C05396
- Melibiitol: symbol C05399
- Epimelibiose: symbol C05400
- 3-beta-D-Galactosyl-sn-glycerol: symbol C05401
- Melibiose: symbol C05402
- 3-Ketolactose: symbol C05403
- D-Gal alpha 1->6D-Gal alpha 1->6D-Glucose: symbol C05404
- Zymosterol: symbol C05437
- 5alpha-Cholesta-7,24-dien-3beta-ol: symbol C05439
- Vitamin D3: symbol C05443
- 3alpha,7alpha,26-Trihydroxy-5beta-cholestane: symbol C05444
- 3alpha,7alpha-Dihydroxy-5beta-cholestan-26-al: symbol C05445
- 3alpha,7alpha,12alpha,26-Tetrahydroxy-5beta-cholestane: symbol C05446
- 3alpha,7alpha-Dihydroxy-5beta-24-oxocholestanoyl-CoA: symbol C05449
- 3alpha,7alpha,12alpha,24-Tetrahydroxy-5beta-cholestanoyl-CoA: symbol C05450
- 7alpha-Hydroxy-5beta-cholestan-3-one: symbol C05451
- 3alpha,7alpha-Dihydroxy-5beta-cholestane: symbol C05452
- 7alpha,12alpha-Dihydroxy-5beta-cholestan-3-one: symbol C05453
- 3alpha,7alpha,12alpha-Trihydroxy-5beta-cholestane: symbol C05454
- 7alpha-Hydroxycholest-4-en-3-one: symbol C05455
- 7alpha,12alpha-Dihydroxycholest-4-en-3-one: symbol C05457
- 7alpha,12alpha-Dihydroxy-5alpha-cholestan-3-one: symbol C05458
- 3alpha,7alpha,12alpha-Trihydroxy-5beta-cholest-24-enoyl-CoA: symbol C05460
- Chenodeoxyglycocholoyl-CoA: symbol C05461
- Chenodeoxyglycocholate: symbol C05462
- Taurodeoxycholate: symbol C05463
- Taurochenodeoxycholate: symbol C05465
- 3alpha,7alpha,12alpha-Trihydroxy-5beta-24-oxocholestanoyl-CoA: symbol C05467
- 17alpha,21-Dihydroxy-5beta-pregnane-3,11,20-trione: symbol C05469
- Urocortisone: symbol C05470
- 11beta,17alpha,21-Trihydroxy-5beta-pregnane-3,20-dione: symbol C05471
- Urocortisol: symbol C05472
- 11beta,21-Dihydroxy-3,20-oxo-5beta-pregnan-18-al: symbol C05473
- 3alpha,11beta,21-Trihydroxy-20-oxo-5beta-pregnan-18-al: symbol C05474
- 11beta,21-Dihydroxy-5beta-pregnane-3,20-dione: symbol C05475
- Tetrahydrocorticosterone: symbol C05476
- 21-Hydroxy-5beta-pregnane-3,11,20-trione: symbol C05477
- 3alpha,21-Dihydroxy-5beta-pregnane-11,20-dione: symbol C05478
- 5beta-Pregnane-3,20-dione: symbol C05479
- 3alpha-Hydroxy-5beta-pregnane-20-one: symbol C05480
- 21-Hydroxypregnenolone: symbol C05485
- 17alpha,21-Dihydroxypregnenolone: symbol C05487
- 11-Deoxycortisol: symbol C05488
- 11beta,17alpha,21-Trihydroxypregnenolone: symbol C05489
- 11-Dehydrocorticosterone: symbol C05490
- 21-Deoxycortisol: symbol C05497
- 11beta-Hydroxyprogesterone: symbol C05498
- 17alpha,20alpha-Dihydroxycholesterol: symbol C05499
- 20alpha-Hydroxycholesterol: symbol C05500
- 20alpha,22beta-Dihydroxycholesterol: symbol C05501
- 22beta-Hydroxycholesterol: symbol C05502
- Estradiol-17beta 3-glucuronide: symbol C05503
- 16-Glucuronide-estriol: symbol C05504
- Deoxyinosine: symbol C05512
- L-Allothreonine: symbol C05519
- 2-Amino-3-oxoadipate: symbol C05520
- Cytosine (in DNA): symbol C05522
- 5-Methylcytosine (in DNA): symbol C05523
- 3-Sulfinylpyruvate: symbol C05527
- 3-Sulfopyruvate: symbol C05528
- H2S2O3: symbol C05529
- alpha-Aminoadipoyl-S-acyl enzyme: symbol C05535
- 3-Dehydroxycarnitine: symbol C05543
- Protein N6-methyl-L-lysine: symbol C05544
- Protein N6,N6-dimethyl-L-lysine: symbol C05545
- Protein N6,N6,N6-trimethyl-L-lysine: symbol C05546
- 6-Acetamido-2-oxohexanoate: symbol C05548
- N6-D-Biotinyl-L-lysine: symbol C05552
- L-2-Aminoadipate adenylate: symbol C05560
- 4-Oxoglutaramate: symbol C05572
- 3,4-Dihydroxyphenylethyleneglycol: symbol C05576
- 3,4-Dihydroxymandelaldehyde: symbol C05577
- 5,6-Dihydroxyindole: symbol C05578
- Indole-5,6-quinone: symbol C05579
- 3,4-Dihydroxymandelate: symbol C05580
- 3-Methoxy-4-hydroxyphenylacetaldehyde: symbol C05581
- Homovanillate: symbol C05582
- 3-Methoxy-4-hydroxyphenylglycolaldehyde: symbol C05583
- 3-Methoxy-4-hydroxymandelate: symbol C05584
- Gentisate aldehyde: symbol C05585
- 3-Methoxytyramine: symbol C05587
- L-Metanephrine: symbol C05588
- L-Normetanephrine: symbol C05589
- HI: symbol C05590
- 3-Methoxy-4-hydroxyphenylethyleneglycol: symbol C05594
- 2-Carboxy-2,3-dihydro-5,6-dihydroxyindole: symbol C05604
- Melanin: symbol C05606
- Lignin: symbol C05615
- 5-Hydroxyindoleacetaldehyde: symbol C05634
- 5-Hydroxyindoleacetate: symbol C05635
- 3-Hydroxykynurenamine: symbol C05636
- 4,8-Dihydroxyquinoline: symbol C05637
- 5-Hydroxykynurenamine: symbol C05638
- 4,6-Dihydroxyquinoline: symbol C05639
- Cinnavalininate: symbol C05640
- Formyl-N-acetyl-5-methoxykynurenamine: symbol C05642
- 6-Hydroxymelatonin: symbol C05643
- 4-(2-Amino-3-hydroxyphenyl)-2,4-dioxobutanoate: symbol C05645
- Formyl-5-hydroxykynurenamine: symbol C05647
- 5-Hydroxy-N-formylkynurenine: symbol C05648
- Tetrahydropteridine: symbol C05650
- 5-Hydroxykynurenine: symbol C05651
- Formylanthranilate: symbol C05653
- 5-Methoxyindoleacetate: symbol C05660
- beta-Aminopropion aldehyde: symbol C05665
- 3-Hydroxypropionyl-CoA: symbol C05668
- CMP-2-aminoethylphosphonate: symbol C05673
- CMP-N-trimethyl-2-aminoethylphosphonate: symbol C05674
- Diacylglyceryl-N-trimethyl-2-aminoethylphosphonate: symbol C05676
- Adenylylselenate: symbol C05686
- Selenocysteine: symbol C05688
- Se-Methylselenocysteine: symbol C05689
- Se-Adenosylselenomethionine: symbol C05691
- Se-Adenosylselenohomocysteine: symbol C05692
- gamma-Glutamyl-Se-methylselenocysteine: symbol C05695
- 3'-Phosphoadenylylselenate: symbol C05696
- Selenate: symbol C05697
- Selenohomocysteine: symbol C05698
- Selenocystathionine: symbol C05699
- Selenomethionine se-oxide: symbol C05708
- gamma-Glutamyl-beta-cyanoalanine: symbol C05711
- Cyanohydrin: symbol C05712
- Cyanoglycoside: symbol C05713
- R-S-Alanine: symbol C05726
- R-S-Alanylglycine: symbol C05729
- Acetoacetyl-[acp]: symbol C05744
- Butyryl-[acp]: symbol C05745
- 3-Oxohexanoyl-[acp]: symbol C05746
- (R)-3-Hydroxyhexanoyl-[acp]: symbol C05747
- trans-Hex-2-enoyl-[acp]: symbol C05748
- Hexanoyl-[acp]: symbol C05749
- 3-Oxooctanoyl-[acp]: symbol C05750
- trans-Oct-2-enoyl-[acp]: symbol C05751
- Octanoyl-[acp]: symbol C05752
- 3-Oxodecanoyl-[acp]: symbol C05753
- trans-Dec-2-enoyl-[acp]: symbol C05754
- Decanoyl-[acp]: symbol C05755
- 3-Oxododecanoyl-[acp]: symbol C05756
- (R)-3-Hydroxydodecanoyl-[acp]: symbol C05757
- trans-Dodec-2-enoyl-[acp]: symbol C05758
- 3-Oxotetradecanoyl-[acp]: symbol C05759
- trans-Tetradec-2-enoyl-[acp]: symbol C05760
- Tetradecanoyl-[acp]: symbol C05761
- 3-Oxohexadecanoyl-[acp]: symbol C05762
- trans-Hexadec-2-enoyl-[acp]: symbol C05763
- Hexadecanoyl-[acp]: symbol C05764
- Uroporphyrinogen I: symbol C05766
- Uroporphyrin I: symbol C05767
- Coproporphyrinogen I: symbol C05768
- Coproporphyrin I: symbol C05769
- Coproporphyrin III: symbol C05770
- Bilirubin beta-diglucuronide: symbol C05787
- D-Urobilinogen: symbol C05791
- Galactan: symbol C05796
- 2-Hexaprenyl-3-methyl-5-hydroxy-6-methoxy-1,4-benzoquinone: symbol C05805
- 3-Mercaptolactate: symbol C05823
- Methylimidazole acetaldehyde: symbol C05827
- Methylimidazoleacetic acid: symbol C05828
- N-Carbamyl-L-glutamate: symbol C05829
- cis-2-Hydroxy cinnamate: symbol C05838
- cis-beta-D-Glucosyl-2-hydroxycinnamate: symbol C05839
- Nicotinate D-ribonucleoside: symbol C05841
- N1-Methyl-2-pyridone-5-carboxamide: symbol C05842
- N1-Methyl-4-pyridone-5-carboxamide: symbol C05843
- 5-Glutamyl-taurine: symbol C05844
- Vitamin K epoxide: symbol C05849
- Reduced Vitamin K: symbol C05850
- 2-Hydroxyphenylacetate: symbol C05852
- Dehydrodolichol diphosphate: symbol C05859
- beta-D-Mannosyldiacetylchitobiosyldiphosphodolichol: symbol C05860
- alpha-D-Mannosyl-beta-D-mannosyl-: symbol C05861
- (alpha-D-Mannosyl)4-beta-D-mannosyl-: symbol C05864
- (alpha-D-Mannosyl)8-beta-D-mannosyl-: symbol C05868
- N-Acetyl-D-muramoate: symbol C05887
- Undecaprenyl-diphospho-N-acetylmuramoyl-(N-acetylglucosamine)-L-: symbol C05889
- Undecaprenyl-diphospho-N-acetylmuramoyl-(N-acetylglucosamine)-L-: symbol C05890
- Undecaprenyl-diphospho-N-acetylmuramoyl-(N-acetylglucosamine)-L-: symbol C05893
- Undecaprenyl-diphospho-N-acetylmuramoyl-(N-acetylglucosamine)-L-: symbol C05894
- Undecaprenyl-diphospho-N-acetylmuramoyl-(N-acetylglucosamine)-L-: symbol C05898
- Undecaprenyl-diphospho-N-acetylmuramoyl-(N-acetylglucosamine)-L-: symbol C05899
- Biotinyl-5'-AMP: symbol C05921
- Formamidopyrimidine nucleoside triphosphate: symbol C05922
- 2,5-Diaminopyrimidine nucleoside triphosphate: symbol C05923
- 10-Formyltetrahydrofolyl L-glutamate: symbol C05928
- 10-Formyltetrahydrofolylpolyglutamate: symbol C05929
- Poly-L-glutamate: symbol C05930
- N2-Succinyl-L-glutamate: symbol C05931
- N2-Succinyl-L-glutamate 5-semialdehyde: symbol C05932
- N-(omega)-Hydroxyarginine: symbol C05933
- N4-Acetylaminobutanal: symbol C05936
- L-4-Hydroxyglutamate semialdehyde: symbol C05938
- D-4-Hydroxy-2-oxoglutarate: symbol C05946
- L-erythro-4-Hydroxyglutamate: symbol C05947
- Leukotriene D4: symbol C05951
- Leukotriene E4: symbol C05952
- Prostaglandin A2: symbol C05953
- Prostaglandin B2: symbol C05954
- Prostaglandin C2: symbol C05955
- Prostaglandin G2: symbol C05956
- Prostaglandin J2: symbol C05957
- 11-epi-Prostaglandin F2alpha: symbol C05959
- 6-Keto-prostaglandin E1: symbol C05962
- Thromboxane B2: symbol C05963
- 12(S)-HPETE: symbol C05965
- 15(S)-HPETE: symbol C05966
- 2-Acyl-sn-glycero-3-phosphoethanolamine: symbol C05973
- 1-Alkyl-2-acyl-sn-glycero-3-phosphate: symbol C05977
- Cardiolipin: symbol C05980
- Phosphatidylinositol-3,4,5-trisphosphate: symbol C05981
- Propinol adenylate: symbol C05983
- 2-Hydroxybutanoic acid: symbol C05984
- 2-Propyn-1-al: symbol C05985
- Acetyl adenylate: symbol C05993
- 3-Hydroxyisovaleryl-CoA: symbol C05998
- Lactaldehyde: symbol C05999
- (S)-3-Hydroxyisobutyryl-CoA: symbol C06000
- (S)-3-Hydroxyisobutyrate: symbol C06001
- (S)-Methylmalonate semialdehyde: symbol C06002
- (S)-2-Aceto-2-hydroxybutanoate: symbol C06006
- (3R)-3-Methyl-2-oxopentanoic acid: symbol C06008
- (S)-2-Acetolactate: symbol C06010
- Digalactosyl-diacylglycerol: symbol C06037
- 2-Oxo-3-hydroxy-4-phosphobutanoate: symbol C06054
- O-Phospho-4-hydroxy-L-threonine: symbol C06055
- (+)-Limonene: symbol C06099
- Adipate semialdehyde: symbol C06102
- 6-Hydroxyhexanoic acid: symbol C06103
- L-Glutamyl-tRNA(Gln): symbol C06112
- L-Aspartyl-tRNA(Asn): symbol C06113
- gamma-Glutamyl-beta-aminopropiononitrile: symbol C06114
- Sphingosine 1-phosphate: symbol C06124
- Sulfatide: symbol C06125
- Digalactosylceramide: symbol C06126
- Digalactosylceramidesulfate: symbol C06127
- GM4: symbol C06128
- Gal-alpha1->3(Fuc-alpha1->2)Gal-beta1->3GlcNAc-beta1->3LacCer: symbol C06130
- Fuc-alpha1->2Gal-beta1->3GlcNAc-beta1->3Gal-beta1->4Glc-beta1-1'Cer: symbol C06131
- Type A glycolipid: symbol C06132
- GD3: symbol C06133
- GD2: symbol C06134
- GA2: symbol C06135
- GA1: symbol C06136
- GT1a: symbol C06138
- GQ1: symbol C06139
- GT1b: symbol C06140
- GD1b: symbol C06141
- 3-Butynoate: symbol C06144
- 3-Butyn-1-al: symbol C06145
- 2,5-Diamino-6-(5'-triphosphoryl-3',4'-trihydroxy-2'-oxopentyl)-: symbol C06148
- S-Glutaryldihydrolipoamide: symbol C06157
- 1-Methylpyrrolinium: symbol C06178
- 2'-Deoxyinosine 5'-phosphate: symbol C06196
- P1,P3-Bis(5'-adenosyl) triphosphate: symbol C06197
- P1,P4-Bis(5'-uridyl) tetraphosphate: symbol C06198
- Hordenine: symbol C06199
- 1,2-Dihydronaphthalene-1,2-diol: symbol C06205
- Benzoyl phosphate: symbol C06206
- N-Methylserotonin: symbol C06212
- N-Methyltryptamine: symbol C06213
- N-Acetylneuraminate 9-phosphate: symbol C06241
- Apo-[carboxylase]: symbol C06249
- Holo-[carboxylase]: symbol C06250
- Lysophospholipid: symbol C06254
- Globin: symbol C06258
- NeuAc-alpha2->8NeuAc-alpha2->8NeuAc2->3LacCer: symbol C06299
- Lipoxin A4: symbol C06314
- Lipoxin B4: symbol C06315
- 27-Hydroxycholesterol: symbol C06340
- (R,S)-Norlaudanosoline: symbol C06350
- [Methionine synthase]-cob(II)alamin: symbol C06409
- [Methionine synthase]-methylcob(I)alamin: symbol C06410
- Palmitoyl-protein: symbol C06412
- Tetradecanoic acid: symbol C06424
- (6Z,9Z,12Z)-Octadecatrienoic acid: symbol C06426
- (9Z,12Z,15Z)-Octadecatrienoic acid: symbol C06427
- Prostaglandin E3: symbol C06439
- Methylcobalamin: symbol C06453
- N-Trimethyl-2-aminoethylphosphonate: symbol C06459